Organism: Bacillus subtilis 168
Source: SubtiWiki

Genes in order:
1. feuA (BSU_01630): ABC transporter for the siderophores Fe-enterobactin and Fe-bacillibactin (binding protein) 28283524
2. feuB (BSU_01620): ABC transporter for the siderophores Fe-enterobactin and Fe-bacillibactin (integral membrane protein)
3. feuC (BSU_01610): ABC transporter for the siderophores Fe-enterobactin and Fe-bacillibactin (integral membrane protein)
4. ybbA (BSU_01600): enterobactin esterase 28283524

Activated by: btr
Translation control: citB
Repressed by: fur
Sigma factor: sigA

Operon: feuA to ybbA operon
